MNXR191900: L-ascorbate oxidase

Reaction: 4 Ascorbate radical (MNXM1106980) + 2 H2O (WATER) = 4 L-ascorbate (MNXM727871) + O2 (MNXM735438)
Not balanced or not checked.
EC numbers: 1.10.3.3 (L-ascorbate oxidase)

The same reaction in each source database:
- ModelSEED rxn23860 (L-ascorbate oxidase; AA oxidase; AAO; L-ascorbate:O2 oxidoreductase; L-ascorbate:oxygen oxidoreductase; L-ascorbic acid oxidase; RXN-3541.c; ascorbase; ascorbate dehydrogenase; ascorbate oxidase; ascorbic acid oxidase; ascorbic oxidase): O2 + 4 L-Ascorbate = 2 H2O + 4 H+ + 4 Ascorbate radical
